maleylacetoacetate isomerase
KEGG ortholog K01800
Symbol: maiA, GSTZ1
EC: 5.2.1.2

[Reactions catalysed]
* 4-Maleylacetoacetate <=> 4-Fumarylacetoacetate (R03181)

[Pathways]
* Tyrosine metabolism (map00350)
* Styrene degradation (map00643)
* Metabolic pathways (map01100)
* Microbial metabolism in diverse environments (map01120)

[Modules]
* Tyrosine degradation, tyrosine => homogentisate (M00044)

[Functional classification]
* Enzymes > 5. Isomerases > 5.2  cis-trans-Isomerases > 5.2.1  cis-trans Isomerases (only sub-subclass identified to date) > 5.2.1.2  maleylacetoacetate isomerase

[Genes in model organisms]
* Homo sapiens (human): GSTZ1
* Mus musculus (house mouse): Gstz1
* Drosophila melanogaster (fruit fly): GstZ1, GstZ2
* Caenorhabditis elegans (nematode): gst-42, Y53G8B.1, gst-43
* Arabidopsis thaliana (thale cress): GSTZ2, GSTZ1
* Rattus norvegicus (rat): Gstz1
* Danio rerio (zebrafish): gstz1
* Oryza sativa japonica (Japanese rice): gst2, 4351775, 4351776, 9266826
* Pseudomonas aeruginosa PAO1: maiA, PA2473

[Cross-references]
* COG: COG0625
* GO: 0016034

[References]
* Fernandez-Canon JM and Penalva MA. Characterization of a fungal maleylacetoacetate isomerase gene and identification of its human homologue. J Biol Chem 273:329-37 (1998) PMID:9417084
* Blackburn AC et al. Characterization and chromosome location of the gene GSTZ1 encoding the human Zeta class glutathione transferase and maleylacetoacetate isomerase. Cytogenet Cell Genet 83:109-14 (1998) PMID:9925947
